A KEGG ortholog group

[Pathways]
  Toll-like receptor signaling pathway (map04620)
  Pathogenic Escherichia coli infection (map05130)
  Shigellosis (map05131)
  Salmonella infection (map05132)
  Legionellosis (map05134)
  Inflammatory bowel disease (map05321)

[Diseases]
  Systemic lupus erythematosus (H00080)
  Legionellosis (H00311)
  Melioidosis (H00317)

[Functional classification]
  KEGG Orthology (KO) > Brite Hierarchies > Protein families: signaling and cellular processes > Pattern recognition receptors
  Pattern recognition receptors > Membrane-bound pattern recognition receptors > Toll-like receptors

This ortholog is toll-like receptor 5.
KEGG ortholog K10168
Symbol: TLR5

[Genes in model organisms]
  Homo sapiens (human): TLR5
  Mus musculus (house mouse): Tlr5
  Rattus norvegicus (rat): Tlr5
  Danio rerio (zebrafish): tlr5a, tlr5b

[References]
  Kawai T and Akira S. TLR signaling. Cell Death Differ 13:816-25 (2006) doi:10.1038/sj.cdd.4401850
  Hayashi F et al. The innate immune response to bacterial flagellin is mediated by Toll-like receptor 5. Nature 410:1099-103 (2001) doi:10.1038/35074106
